DCTN4: innate immunity interactions
Curated in InnateDB. Organism: Homo sapiens.

EGR1 interacts with DCTN4 (physical association; DCTN4 dna). chromatin immunoprecipitation assay, prostate cancer cell line, PMID 19032775